# miR-23a
Type: microRNA
Organism: Homo sapiens
Identifier: URS00001CC864_9606

Targets:
- miR-23a (microRNA) down-regulates the quantity of GLS by post transcriptional regulation. PMID 20060380
- miR-23a (microRNA) down-regulates the quantity of ZNF423 by post transcriptional regulation. PMID 19800867